Automatic matches of the figure's words to Homo sapiens gene names (unchecked): CSF1, TREM2, CSF1R

Caption: Schematic model of TREM2 and CSF1R interaction in microglial survival. TREM2 and CSF1R interact with each other, both of which promote microglial survival through the Akt pathway. CSF1R expression is increased and has elevated response to CSF1 for Akt activation in Trem2 deficient microglia.
Paper: Triggering Receptor Expressed on Myeloid Cells-2 (TREM2) Interacts With Colony-Stimulating Factor 1 Receptor (CSF1R) but Is Not Necessary for CSF1/CSF1R-Mediated Microglial Survival. Baoying Cheng, et al. Front Immunol. 2021;12:633796. PMC8027073, F8
Pathway figure: TREM2 and CSF1R interaction in microglial survival
